Phenacemide
KEGG compound C07428

## Properties
* Formula: C9H10N2O2
* Exact mass: 178.0742
* Mol weight: 178.19

## Comment
* Same as: D00504

## Cross-references
* CAS: 63-98-9
* PubChem: 9632
* NIKKAJI: J4.831C
